a [reduced DsbB protein] (cpd48983) in ModelSEED biochemistry

formula C10H15N4O4R4S2, charge 1; SMILES *[NH2+][C@@H](CS)C(=O)N[C@@H](*)C(=O)N[C@@H](*)C(=O)N[C@@H](CS)C(*)=O

MetaCyc a--reduced-DsbB-protein

Formed in:
- a [disulfide-bond carrier protein] with reduced L-cysteine residues [outside] + an [oxidized DsbB protein] [inside] <=> a [disulfide-bond carrier protein] carrying a disulfide bond [outside] + a [reduced DsbB protein] [inside] (rxn57344)
- a [reduced DsbA protein] [outside] + an [oxidized DsbB protein] [inside] <=> a [reduced DsbB protein] [inside] + an [oxidized DsbA protein] [outside] (rxn57349)
Consumed in:
- ETR-Quinones + a [reduced DsbB protein] <=> ETR-Quinols + an [oxidized DsbB protein] (rxn57345)